Organism: Homo sapiens

Complexes listed under this subunit:
1. [this subunit] x2 [PDB; PDB:6h3r]

Subunit: B7Z5N5